MNXR106108: Resistance-Nodulation-Cell Division (RND)

Reaction: 3,3',5-triiodo-L-thyronine [side 1] + hydrogencarbonate [side 2] + S-glutathionyl-ethacrynic-acid [side 2] = 3,3',5-triiodo-L-thyronine [side 2] + hydrogencarbonate [side 1] + S-glutathionyl-ethacrynic-acid [side 1]
Mass and charge balanced. Transport between compartments.
Compounds:
- 3,3',5-triiodo-L-thyronine (MNXM1013; chebi:533015), C15H12I3NO4, charge 0, SMILES [NH3+][C@@H](CC1=CC(I)=C(OC2=CC=C(O)C(I)=C2)C(I)=C1)C(=O)[O-]
- hydrogencarbonate (MNXM1094693; chebi:17544), CHO3, charge -1, SMILES [H]OC(=O)[O-]
- S-glutathionyl-ethacrynic-acid (MNXM162248; biggM:HC02201), C23H27Cl2N3O9S, charge 0, SMILES C=C(CC)C(=O)C1=C(Cl)C(Cl)=C(OCC(=O)SC[C@H](NC(=O)CC[C@H](N)C(=O)O)C(=O)NCC(=O)O)C=C1
EC numbers: 2.A.60.1.14

The same reaction in each source database:
- BiGG r2211 (Resistance-Nodulation-Cell Division (RND)): Bicarbonate [extracellular] + Triiodothyronine [cytosol] + S-glutathionyl-ethacrynic-acid [extracellular] = Bicarbonate [cytosol] + Triiodothyronine [extracellular] + S-glutathionyl-ethacrynic-acid [cytosol]
